Relations of Homo sapiens CASTOR1 in PhosphoSitePlus, through Pathway Commons

CASTOR1 has its phosphorylation controlled by AKT1 [PMID 33594058, 37083230].